Automatic matches of the figure's words to Homo sapiens gene names (unchecked): RAC1, CDH5, RHOA, RHO

Caption: Signaling modulating adherens junctions (AJs). Agonists increase intracellular Ca2+, which, by activating the myosin light-chain kinase (MLCK) and RhoA-Rho kinase pathway, induces actin stress fiber formation, leading to disruption of AJs. Additionally, protein kinase C (PKC), Src, and end-binding protein 3 (EB3) disrupt AJs adhesion by either phosphorylating them or by increasing microtubule dynamics. Several mechanisms are activated in parallel or synergistically to induce re-annealing of AJs. For example, focal adhesion kinase (FAK) phosphorylates neural Wiskott–Aldrich syndrome protein (N-WASP), enabling actin-related protein 2/3 (Arp2/3) to mediate cortical actin formation. Activated N-WASP also links p120-catenin to Arp2/3 and actin to stabilize AJs. FAK also induces Rac1 activity by inhibiting RhoA activity, which may further stabilize AJs. Activated Cdc42 may merge with FAK signaling to restore AJs formation.
Paper: Mechanisms regulating endothelial permeability. Sukriti Sukriti, et al. Pulm Circ. 2014 Dec;4(4):535-551. PMC4278616, F2
Pathway figure: Signaling modulating adherens junctions (AJs)
